MNXR141023: tyrosine 3-monooxygenase

Reaction: L-dopa (MNXM279) + (4aS,6R)-4a-hydroxy-L-erythro-5,6,7,8-tetrahydrobiopterin (MNXM31340) = (6R)-5,6,7,8-tetrahydrobiopterin (MNXM725468) + O2 (MNXM735438) + L-tyrosine (MNXM76)
Mass and charge balanced.
Compounds:
- L-dopa (MNXM279; chebi:57504), C9H11NO4, charge 0, SMILES [NH3+][C@@H](CC1=CC=C(O)C(O)=C1)C(=O)[O-]
- (4aS,6R)-4a-hydroxy-L-erythro-5,6,7,8-tetrahydrobiopterin (MNXM31340; chebi:15642), C9H15N5O4, charge 0, SMILES C[C@H](O)[C@H](O)[C@H]1CNC2=NC(N)=NC(=O)[C@]2(O)N1
- (6R)-5,6,7,8-tetrahydrobiopterin (MNXM725468; chebi:136570), C9H15N5O3, charge 0, SMILES CC(O)C(O)[C@H]1CNC2=C(N1)C(=O)NC(N)=N2
- O2 (MNXM735438; chebi:15379), O2, charge 0, SMILES O=O
- L-tyrosine (MNXM76; chebi:58315), C9H11NO3, charge 0, SMILES [NH3+][C@@H](CC1=CC=C(O)C=C1)C(=O)[O-]
EC numbers: 1.14.16.2 (tyrosine 3-monooxygenase)

The same reaction in each source database:
- MetaCyc TYROSINE-3-MONOOXYGENASE-RXN: L-tyrosine + 5,6,7,8-tetrahydrobiopterin + dioxygen => L-dopa + a 4a-hydroxytetrahydrobiopterin
- ModelSEED rxn27400 (tyrosine 3-monooxygenase; L-tyrosine hydroxylase; L-tyrosine,tetrahydrobiopterin:oxygen oxidoreductase (3-hydroxylating); TYROSINE-3-MONOOXYGENASE-RXN.c; tyrosine 3-hydroxylase; tyrosine hydroxylase): O2 + L-Tyrosine + TETRA-H-BIOPTERIN = L-Dopa + 4alpha-hydroxy-5,6,7,8-tetrahydrobiopterin
